SynGO synapse annotation of Nptx2
Organism: Mus musculus
Type: Gene Ontology causal activity model
Rationale: Figure 2: Mouse primary cortical neurons were immunostained for MAP2, synaptophysin, and neuronal pentraxin-2 (NPTX2 / NP2), which showed partial co-localization. Figure 4: High-resolution confocal microscopy images of triple immunostained cerebral cortical sections were segmented to identify individual C1q, NP2, and synaptophysin spots. NP2 (as well as NP1) showed extensive colocalization with both synaptophysin and C1q. Figure 5: in biochemical subfraction, NP2 was enriched in synaptic cytoplasm subfraction (as opposed to NP1 which was enriched in synaptic membrane fraction).. Experimental description: Figure 4 legend: "Colocalization of synaptic C1q with NPs in mouse brain sections" antibody: Recombinant human His-tagged NP1 and NP2 proteins were purchased from R&D Systems (Minneapolis, MN, USA; catalog numbers: 7707-NP-050 and 7816-NP-050). manufacturer website refers to human protein P47972 (Neuronal pentraxin-2) for antibody 7816-NP-050.

Annotated activities:
1. activity of Nptx2 [cell fractionation, cell-based assay, confocal microscopy, immunodetection assay, qualitative western immunoblotting: PMID 33628204]
   occurs in: synapse (part of cerebral cortex) [PMID 33628204]

Gene products: Nptx2